Glycan: (Gal)3 (GalNAc)1 (Glc)1 (LFuc)1
KEGG glycan G06124

Properties
Mass: 1015.9
Composition: (Gal)3 (GalNAc)1 (Glc)1 (LFuc)1

Cross-references
CCSD
GlyTouCan: G95618BP
JCGGDB: JCGG-STR012195
